MNXR164703: reaction in the MetaNetX namespace

Reaction: 2 a reduced ferredoxin [iron-sulfur] cluster (MNXM169) + 2 H(+) (MNXM1) + O2 (MNXM735438) + 24-demethoxycarbonyl-24-methylstreptovaricin C (MNXM819271) = 2 an oxidized ferredoxin [iron-sulfur] cluster (MNXM178) + 24-demethoxycarbonyl-24methylstreptovaricin G (MNXM819270) + H2O (WATER)
Mass and charge balanced.
Compounds:
- a reduced ferredoxin [iron-sulfur] cluster (MNXM169; metacycM:Reduced-ferredoxins), Fe2S2*8, charge 1, SMILES [*][*][Fe+2]1([*][*])[S-2][Fe+3]([*][*])([*][*])[S-2]1
- H(+) (MNXM1; mnx:PROTON), H, charge 1, SMILES [H+]
- O2 (MNXM735438; chebi:15379), O2, charge 0, SMILES O=O
- 24-demethoxycarbonyl-24-methylstreptovaricin C (MNXM819271; metacycM:CPD-21897), C39H51NO12, charge 0, SMILES CC(=O)OC1=C(C)C2=C(O)C3=C1C1=C(OCOC1=C(C)C3=O)/C(C)=C\[C@](C)(O)[C@@H](O)[C@@H](C)[C@@H](O)[C@H](C)[C@H](O)[C@H](C)[C@@H](O)[C@H](C)/C=C\C=C(/C)C(=O)N2
- an oxidized ferredoxin [iron-sulfur] cluster (MNXM178; metacycM:Oxidized-ferredoxins), Fe2S2*8, charge 2, SMILES [*][*][Fe+3]1([*][*])[S-2][Fe+3]([*][*])([*][*])[S-2]1
- 24-demethoxycarbonyl-24methylstreptovaricin G (MNXM819270; metacycM:CPD-21896), C39H51NO13, charge 0, SMILES CC(=O)OC1=C(C)C2=C(O)C3=C1C1=C(OCOC1=C(C)C3=O)/C(C)=C\[C@](C)(O)[C@@H](O)[C@@H](C)[C@@H](O)[C@H](C)[C@H](O)[C@H](C)[C@@H](O)[C@@](C)(O)/C=C\C=C(/C)C(=O)N2
- H2O (WATER; mnx:WATER), H2O, charge 0, SMILES [H]O[H]
EC numbers: 1.14.15.M14

The same reaction in each source database:
- MetaCyc RXN-20282: 24-demethoxycarbonyl-24-methylstreptovaricin C + dioxygen + 2 a reduced ferredoxin [iron-sulfur] cluster + 2 H+ => 24-demethoxycarbonyl-24methylstreptovaricin G + H2O + 2 an oxidized ferredoxin [iron-sulfur] cluster
